MNXR158515: Very-Long-Chain (3R)-3-Hydroxyacyl Coenzyme A Dehydratase

Reaction: 3(S)-Hydroxy-3-Oxo-Eicosadienoyl Coenzyme A (MNXM1092223) = Trans,Cis-2,8,11-Eicosatrienoyl Coenzyme A (MNXM1092283) + H2O (WATER)
Not balanced or not checked.

The same reaction in each source database:
- BiGG HMR_2363 (Very-Long-Chain (3R)-3-Hydroxyacyl Coenzyme A Dehydratase): H2O H2O + Trans,Cis-2,8,11-Eicosatrienoyl Coenzyme A = 3(S)-Hydroxy-3-Oxo-Eicosadienoyl Coenzyme A
